Equation: 6-hydroxynicotinate + O2 + H2O = 2,6-dihydroxynicotinate + H2O2
Left side:
- 6-hydroxynicotinate [6-hydroxynicotinate(1−)]: CHEBI:57664; formula C6H4NO3, charge -1; SMILES O=C([O-])c1ccc(O)nc1
- O2 [dioxygen]: CHEBI:15379; formula O2, charge 0; SMILES O=O
- H2O [water]: CHEBI:15377; formula H2O, charge 0; SMILES O
Right side:
- 2,6-dihydroxynicotinate: CHEBI:58780; formula C6H4NO4, charge -1; SMILES O=C([O-])c1ccc(O)nc1O
- H2O2 [hydrogen peroxide]: CHEBI:16240; formula H2O2, charge 0; SMILES OO
Reaction SMILES (left to right): O=C([O-])C1=CC=C(O)N=C1.O=O.[H]O[H]>>O=C([O-])C1=CC=C(O)N=C1O.[H]OO[H]
Status: approved, chemically balanced.

Enzyme classification: EC 1.17.3.3, 6-hydroxynicotinate dehydrogenase
Gene Ontology function: GO:0043732 6-hydroxynicotinate dehydrogenase activity
Cross-references: MetaCyc RXN-7585; KEGG R07221
Comment: Published in: Nagel, M. and Andreesen, J.R. Molybdenum-dependent degradation of nicotinic acid by Bacillus sp. DSM 2923. FEMS Microbiol. Lett. 59 (1989) 147–152. Nagel, M. and Andreesen, J.R. Purification and characterization of the molybdoenzymes nicotinate dehydrogenase and 6-hydroxynicotinate dehydrogenase from Bacillus niacini. Arch. Microbiol. 154 (1990) 605–613.
Rhea entry RHEA:22808.
